L-lysine biosynthesis via DAP pathway in Streptococcus mutans serotype c (strain ATCC 700610 / UA159)

Class: Amino-acid biosynthesis

Sub-pathway: (S)-tetrahydrodipicolinate from L-aspartate
Step 2 of 4: Aspartate-semialdehyde dehydrogenase, gene asd (SMU_989), UniProt P10539, EC 1.2.1.11
  L-aspartate 4-semialdehyde + phosphate + NADP(+) = 4-phospho-L-aspartate + NADPH + H(+) [RHEA:24284]
  Evidence for the pathway: by sequence model
Step 3 of 4: 4-hydroxy-tetrahydrodipicolinate synthase, gene dapA (SMU_990), UniProt Q8DUE5, EC 4.3.3.7
  L-aspartate 4-semialdehyde + pyruvate = (2S,4S)-4-hydroxy-2,3,4,5-tetrahydrodipicolinate + H2O + H(+) [RHEA:34171]
  Location: Cytoplasm
  Function: Catalyzes the condensation of (S)-aspartate-beta-semialdehyde [(S)-ASA] and pyruvate to 4-hydroxy-tetrahydrodipicolinate (HTPA).
  Evidence for the pathway: by sequence model
Step 4 of 4: 4-hydroxy-tetrahydrodipicolinate reductase, gene dapB (SMU_900), UniProt Q8DUL9, EC 1.17.1.8
  (S)-2,3,4,5-tetrahydrodipicolinate + NAD(+) + H2O = (2S,4S)-4-hydroxy-2,3,4,5-tetrahydrodipicolinate + NADH + H(+) [RHEA:35323]
  (S)-2,3,4,5-tetrahydrodipicolinate + NADP(+) + H2O = (2S,4S)-4-hydroxy-2,3,4,5-tetrahydrodipicolinate + NADPH + H(+) [RHEA:35331]
  Location: Cytoplasm
  Function: Catalyzes the conversion of 4-hydroxy-tetrahydrodipicolinate (HTPA) to tetrahydrodipicolinate.
  Evidence for the pathway: by sequence model

Sub-pathway: LL-2,6-diaminopimelate from (S)-tetrahydrodipicolinate (acetylase route)
Step 1 of 3: 2,3,4,5-tetrahydropyridine-2,6-dicarboxylate N-acetyltransferase, gene dapH (SMU_317), UniProt Q8DVY7, EC 2.3.1.89
  (S)-2,3,4,5-tetrahydrodipicolinate + acetyl-CoA + H2O = L-2-acetamido-6-oxoheptanedioate + CoA [RHEA:13085]
  Function: Catalyzes the transfer of an acetyl group from acetyl-CoA to tetrahydrodipicolinate.
  Evidence for the pathway: by sequence model
Step 3 of 3: N-acetyldiaminopimelate deacetylase, gene SMU_318, UniProt Q8DVY6, EC 3.5.1.47
  N-acetyl-(2S,6S)-2,6-diaminopimelate + H2O = (2S,6S)-2,6-diaminopimelate + acetate [RHEA:20405]
  Evidence for the pathway: by sequence model
